MNXR182340: limonene,NAD(P)H:oxygen oxidoreductase

Reaction: (4R)-limonene + H(+) + O2 + NADPH = (4R)-limonene 1beta,2beta-epoxide + NADP(+) + H2O
Mass and charge balanced.
Compounds:
- (4R)-limonene (MNXM1372147; chebi:15382), C10H16, charge 0, SMILES C=C(C)[C@H]1CC=C(C)CC1
- H(+) (MNXM1; mnx:PROTON), H, charge 1, SMILES [H+]
- O2 (MNXM735438; chebi:15379), O2, charge 0, SMILES O=O
- NADPH (MNXM738702; chebi:57783), C21H26N7O17P3, charge -4, SMILES NC(=O)C1=CN([C@@H]2O[C@H](COP(=O)([O-])OP(=O)([O-])OC[C@H]3O[C@@H](N4C=NC5=C4N=CN=C5N)[C@H](OP(=O)([O-])[O-])[C@@H]3O)[C@@H](O)[C@H]2O)C=CC1
- (4R)-limonene 1beta,2beta-epoxide (MNXM2892; chebi:35669), C10H16O, charge 0, SMILES C=C(C)[C@@H]1CC[C@@]2(C)O[C@H]2C1
- NADP(+) (MNXM5; chebi:58349), C21H25N7O17P3, charge -3, SMILES NC(=O)C1=CC=C[N+]([C@@H]2O[C@H](COP(=O)([O-])OP(=O)([O-])OC[C@H]3O[C@@H](N4C=NC5=C4N=CN=C5N)[C@H](OP(=O)([O-])[O-])[C@@H]3O)[C@@H](O)[C@H]2O)=C1
- H2O (WATER; mnx:WATER), H2O, charge 0, SMILES [H]O[H]
EC numbers: 1.14.13.107 (limonene 1,2-monooxygenase)

The same reaction in each source database:
- ModelSEED rxn37414 (limonene,NAD(P)H:oxygen oxidoreductase; RXN-9407.c.metaexp.CPD-10140_NADP_NADPH; limonene 1,2-monooxygenase): NADPH + O2 + H+ + (+)-Limonene = H2O + NADP + (+)-(1R,4R)-limonene-1,2- epoxide
